# Cryptogenin
KEGG compound C17891
Also called: Kryptogenin; (3beta,25R)-3,26-Dihydroxycholest-5-ene-16,22-dione

Properties:
  Formula: C27H42O4
  Exact mass: 430.3083
  Mol weight: 430.62

Classification:
  Lipids > ST  Sterol lipids > ST01 Sterols > ST0101 Cholesterol and derivatives

Cross-references:
  CAS: 468-99-5
  PubChem: 103061385
  ChEBI: 81367
  LIPIDMAPS: LMST01010341
